Antcin C-induced upregulation of antioxidative gene expression via the Nrf2/ARE signaling pathway and suppression of AAPH-induced apoptosis in human hepatic HepG2 cells
Antcin C from Antrodia cinnamomea Protects Liver Cells Against Free Radical-Induced Oxidative Stress and Apoptosis In Vitro and In Vivo through Nrf2-Dependent Mechanism. M. Gokila Vani, et al. Evid Based Complement Alternat Med. 2013;2013:296082. PMC3874316, Figure 7

Schematic representation of antcin C-induced upregulation of antioxidative gene expression via the Nrf2/ARE signaling pathway and suppression of AAPH-induced apoptosis in human hepatic HepG2 cells.

Possible Homo sapiens genes, matched automatically to the figure's text: NQO1, BAX, BCL2, KEAP1, APAF1, MAF
